Gga1 (MGI:MGI:2146207)
Organism: Mus musculus
Type: Gene Ontology causal activity model

Annotated activities:
- Gga1 acts causally upstream of or within positive regulation of protein catabolic process [genetic interaction: PMID 22836275]